intestinal cell (MAK-like) kinase
KEGG ortholog K08828
Symbol: ICK
EC: 2.7.11.22

Diseases:
- Cranioectodermal dysplasia (H00529)
- Endocrine-cerebro-osteodysplasia syndrome (H00972)
- Juvenile myoclonic epilepsy (H02217)

Functional classification:
- KEGG Orthology (KO) > Brite Hierarchies > Protein families: metabolism > Protein kinases
- KEGG Orthology (KO) > Brite Hierarchies > Protein families: signaling and cellular processes > Cilium and associated proteins
- Enzymes > 2. Transferases > 2.7  Transferring phosphorus-containing groups > 2.7.11  Protein-serine/threonine kinases > 2.7.11.22  cyclin-dependent kinase
- Protein kinases > Serine/threonine kinases: CMGC group > RCK family [OT]
- Cilium and associated proteins > Primary cilia and associated proteins > Other primary cilia associated proteins

Genes in model organisms:
- Homo sapiens (human): CILK1
- Mus musculus (house mouse): Cilk1
- Rattus norvegicus (rat): Cilk1

References:
- Togawa K et al. Intestinal cell kinase (ICK) localizes to the crypt region and requires a dual phosphorylation site found in map kinases.
